MNXR200111: reaction in the MetaNetX namespace

Reaction: cyathadiol + a reduced flavin + O2 = cyathatriol + an oxidized flavin + H2O
Not balanced or not checked.
EC numbers: 1.14.14

The same reaction in each source database:
- MetaCyc RXN-23533: cyathadiol + dioxygen + a reduced [NADPH-hemoprotein reductase] => cyathatriol + H2O + an oxidized [NADPH-hemoprotein reductase]
